a 2'-deoxyguanosine in DNA (cpd42138) in ModelSEED biochemistry

Formed in:
- L-cysteinyl-[protein] + a 6-O-methyl-2'-deoxyguanosine in DNA <=> S-methyl-L-cysteinyl-[protein] + a 2'-deoxyguanosine in DNA (rxn49587)
- H2O + an N(2)-(1-hydroxy-2-oxoethyl)-2'-deoxyguanosine in DNA <=> H+ + Glycolate + a 2'-deoxyguanosine in DNA (rxn54266)
- H2O + an N(2)-(1-hydroxy-2-oxopropyl)-2'-deoxyguanosine in DNA <=> H+ + Lactate + a 2'-deoxyguanosine in DNA (rxn54267)
Consumed in:
- 2-Oxopropanal + a 2'-deoxyguanosine in DNA <=> an N(2)-(1-hydroxy-2-oxopropyl)-2'-deoxyguanosine in DNA (rxn54260)
- Glyoxal + a 2'-deoxyguanosine in DNA <=> an N(2)-(1-hydroxy-2-oxoethyl)-2'-deoxyguanosine in DNA (rxn54261)